MNXR153992: Formation of 3-Hydroxy-Sebacic Acid

Reaction: 3-hydroxysebacic acid (MNXM1369246) + CoA (MNXM727276) = (3S)-hydroxydecanedioyl-CoA (MNXM146014) + H(+) (MNXM1) + H2O (WATER)
Mass and charge balanced.

The same reaction in each source database:
- BiGG 3OHSEBACx (Formation of 3-Hydroxy-Sebacic Acid): Coenzyme A + H+ + 3-Hydroxy-Sebacic Acid = H2O H2O + 3-Hydroxy-Sebacoyl Coenzyme A
